TRNA modification in Neisseria gonorrhoeae (strain ATCC 700825 / FA 1090)

Class: tRNA modification

Member: tRNA-cytidine(32) 2-sulfurtransferase, gene ttcA (NGO_0547), UniProt Q5F956, EC 2.8.1.-
  cytidine(32) in tRNA + S-sulfanyl-L-cysteinyl-[cysteine desulfurase] + AH2 + ATP => 2-thiocytidine(32) in tRNA + L-cysteinyl-[cysteine desulfurase] + A + AMP + diphosphate + H(+) [RHEA:57048]
  Cofactors: Mg(2+), [4Fe-4S] cluster
  Location: Cytoplasm
  Evidence for the pathway: by sequence model
